Possible Homo sapiens genes, matched automatically to the figure's text: BAX, CCND1, SKP2
Possible Mus musculus genes, matched automatically to the figure's text: Bax, Ccnd1, Myc, Skp2

Caption: Celecoxib and curcumol cooperatively induce apoptosis through caspase-dependent pathway and cell cycle arrest. In NSCLC cells, combined treatment with celecoxib and curcumol at a low dosage inhibits AKT phosphorylation via the PI3K inhibition, which contributes to inhibition of IκBα phosphorylation and degradation, suppresses the nuclear translocation of p65, and, in turn, decreases the expression of NF-κB target genes, such as Bcl-2 and Bcl-xl. Thus, the increase in the Bax:Bcl-2 ratio induces the depolarization of the mitochondrial membrane with the release of cytochrome c and the consequent activation of caspase-9 and caspase-3, resulting in apoptosis of NSCLC cells. Inhibition of NF-κB also results in aberrant expression of cell cycle regulators, such as cyclin D1, cyclin E, cdk2 and p21, which leads to cell cycle G1 arrest and finally promotes cell apoptosis. In addition, the suppression of NF-κB leads to decreased expression of MMP-9 and phospho-FAK, thereby inhibiting tumor cell migration and invasion. Moreover, the combination of celecoxib and curcumol also suppresses the activation of MAPK pathway. All of the above may account for the synergistic effects of celecoxib and curcumol on NSCLC cells.
Paper: Curcumol potentiates celecoxib-induced growth inhibition and apoptosis in human non-small cell lung cancer. Fangfang Cai, et al. Oncotarget. 2017 Dec 29;8(70):115526-115545. PMC5777791, F9
Pathway figure: Curcumol potentiates celecoxib-induced growth inhibition and apoptosis in human non-small cell lung cancer
